Organism: Homo sapiens

Subunits
ETS domain-containing protein Elk-1 (ELK1, UniProt P19419). Transcription factor that binds to purine-rich DNA sequences. Forms a ternary complex with SRF and the ETS and SRF motifs of the serum response element (SRE) on the promoter region of immediate early genes such as FOS and IER2. Induces target gene transcription upon JNK-signaling pathway stimulation (By similarity).
ETS domain-containing protein Elk-3 (ELK3, UniProt P41970). May be a negative regulator of transcription, but can activate transcription when coexpressed with Ras, Src or Mos. Forms a ternary complex with the serum response factor and the ETS and SRF motifs of the Fos serum response element.
Serum response factor (SRF, UniProt P11831). SRF is a transcription factor that binds to the serum response element (SRE), a short sequence of dyad symmetry located 300 bp to the 5' of the site of transcription initiation of some genes (such as FOS). Required for cardiac differentiation and maturation.

Enzyme or complex: ELK1-SRF-ELK3 complex